Drug: Propylhexedrine (USP/INN)
KEGG drug D05637
Also called: Dristan inhaler (TN)

Properties:
* Formula: C10H21N
* Exact mass: 155.1674
* Mol weight: 155.28

Efficacy:
* Vasoconstrictor, alpha-Adrenergic receptor agonist

Targets:
* ADRA1
* ADRA2

Pathways of the targets:
* Neuroactive ligand-receptor interaction (hsa04080)
* Vascular smooth muscle contraction (hsa04270)

Classification:
* Target-based classification of drugs > G Protein-coupled receptors > Rhodopsin family > Adrenaline > ADRA1
* Target-based classification of drugs > G Protein-coupled receptors > Rhodopsin family > Adrenaline > ADRA2
* Narcotics and psychotropics in Japan [br08308.html] > Psychotropics by Cabinet order Article 3 (78 substances)

Comment:
* Chemical structure group: DG01919

Cross-references:
* CAS: 101-40-6
* PubChem: 47207299
* LigandBox: D05637
* J-GLOBAL: J21.261J
